11beta,17beta-Dihydroxy-4,17-dimethylandrost-4-en-3-one
KEGG compound C15401
Also called: 11beta-Hydroxy-4,17-dimethyltestosterone

## Properties
Formula: C21H32O3
Exact mass: 332.2351
Mol weight: 332.477

## Cross-references
PubChem: 17396398
ChEBI: 79902
NIKKAJI: J2.794.361F
